Izhikevich2004_SpikingNeurons_integrator (BioModels BIOMD0000000130)

Organism: Mammalia
Publication: PMID 15484883
Annotated as: GO:0019228

This a model from the article:
Which model to use for cortical spiking neurons?
Izhikevich, EM Neural Networks, IEEE Transactions on2004:15(5):1063-1070 15484883,
Abstract:
We discuss the biological plausibility and computational efficiency of some of the most useful models of spiking and bursting neurons. We compare their applicability to large-scale simulations of cortical neural networks.
The model is according to the paperWhich Model to Use for Cortical Spiking Neurons? Figure1(L) integrator has been reproduced by MathSBML. The ODE and the parameters values are taken from the a paper Simple Model of Spiking NeuronsThe original format of the models are encoded in the MATLAB format existed in the ModelDB with Accession number 39948
Figure1 are the simulation results of the same model with different choices of parameters and different stimulus function or events. a=0.02; b=-0.1; c=-55; d=6; V=-60; u=b*V;

Compartments: cell (size 1) GO:0005623

Rules and equations
- d(v)/dt = 0.04 * v^2 + 4.1 * v + 108 - u + i
- d(u)/dt = a * (b * v - u)

Parameters
a = 0.02; b = -0.1; c = -55; d = 6; Vthresh = 30; i = 0; v = -60; u = 6

Events
- event_0000001: when v > Vthresh, set v = c, u = u + d
- event_0000002: when time > 9 and time < 11 or time > 14 and time < 16, set i = 9
- event_0000003: when time > 70 and time < 72 or time > 80 and time < 82, set i = 9
- event_0000004: when time >= 11 and time <= 14 or time >= 14 and time < 16, set i = 0
- event_0000005: when time >= 16 and time <= 70 or time >= 72 and time <= 80 or time >= 82, set i = 0